Relations of Homo sapiens KIR2DS5 in Comparative Toxicogenomics Database, through Pathway Commons
Pathway Commons computed the links between genes from records about chemicals. Many just mean that two genes share a chemical or a treatment in the cited papers.

KIR2DS5 is affected by Arsenic [PMID 18414638]; CGP 52608 [PMID 28238834]; cadmium atom [PMID 35301059]; quercitrin [PMID 25193878].
KIR2DS5 is in a complex with RORA.